Cromakalim
Felis catus, Comparative Toxicogenomics Database, MeSH D019806

Effects on cell and tissue processes:
- Cromakalim results in decreased regulation of blood pressure, in Blood Vessels (PMID 1689412)
